Polystyrenes (part 2 of 3)
Mus musculus, Comparative Toxicogenomics Database, MeSH D011137

- [Acetylcysteine results in decreased abundance of Reactive Oxygen Species] inhibits the reaction [Polystyrenes promotes the reaction [Lipopolysaccharides results in increased expression of IL6 protein]] (PMID 35833596)
- Lipopolysaccharides promotes the reaction [Polystyrenes results in increased expression of IL6 mRNA] (PMID 35833596)
- Lipopolysaccharides promotes the reaction [Polystyrenes results in increased expression of IL6 protein] (PMID 35833596)
- Polystyrenes promotes the reaction [Lipopolysaccharides results in increased expression of IL6 mRNA] (PMID 35833596)
- Polystyrenes promotes the reaction [Lipopolysaccharides results in increased expression of IL6 protein] (PMID 35833596)
- [Polystyrenes results in increased abundance of Microplastics] which results in increased expression of IL6 mRNA (PMID 39532264, 39864238)
- [Microplastics results in increased abundance of Polystyrenes] which results in decreased expression of INHBC mRNA (PMID 36167205)
- [Microplastics results in increased abundance of Polystyrenes] which results in decreased expression of INTS5 mRNA (PMID 36167205)
- [Microplastics results in increased abundance of Polystyrenes] which results in increased expression of IP6K2 mRNA (PMID 36167205)
- [Microplastics results in increased abundance of Polystyrenes] which results in increased expression of IRS2 mRNA (PMID 36167205)
- [Microplastics results in increased abundance of Polystyrenes] which results in decreased expression of JUN mRNA (PMID 36167205)
- [Microplastics results in increased abundance of Polystyrenes] which results in increased expression of KCNA2 mRNA (PMID 36167205)
- [Microplastics results in increased abundance of Polystyrenes] which results in increased expression of KHNYN mRNA (PMID 36167205)
- [Microplastics results in increased abundance of Polystyrenes analog] which results in decreased expression of KL protein (PMID 39053876)
- [Microplastics results in increased abundance of Polystyrenes] which results in decreased expression of KL protein (PMID 39053876)
- [Microplastics results in increased abundance of Polystyrenes] which results in increased expression of KLHDC7A mRNA (PMID 36167205)
- [Microplastics results in increased abundance of Polystyrenes] which results in increased expression of KLHL24 mRNA (PMID 36167205)
- [Microplastics results in increased abundance of Polystyrenes] which results in decreased expression of KTI12 mRNA (PMID 36167205)
- [Microplastics results in increased abundance of Polystyrenes] which results in increased expression of LIMA1 mRNA (PMID 36167205)
- [Microplastics results in increased abundance of Polystyrenes] which results in increased expression of LIMD2 mRNA (PMID 36167205)
- [Microplastics results in increased abundance of Polystyrenes] which results in decreased expression of LYSMD3 mRNA (PMID 36167205)
- [Microplastics results in increased abundance of Polystyrenes] which results in decreased expression of MAL2 mRNA (PMID 36167205)
- [Microplastics results in increased abundance of Polystyrenes] which results in decreased expression of MANF mRNA (PMID 36167205)
- [Polystyrenes results in increased abundance of Microplastics] which results in increased lipidation of and results in increased localization of MAP1LC3B protein (PMID 39532264)
- Polystyrenes results in increased expression of and results in increased lipidation of MAP1LC3B protein (PMID 37022104)
- [Acetylcysteine results in decreased abundance of Reactive Oxygen Species] inhibits the reaction [Lipopolysaccharides promotes the reaction [Polystyrenes results in increased expression of MAPK1 mRNA]] (PMID 35833596)
- [Acetylcysteine results in decreased abundance of Reactive Oxygen Species] inhibits the reaction [Lipopolysaccharides promotes the reaction [Polystyrenes results in increased phosphorylation of MAPK1 protein]] (PMID 35833596)
- [Acetylcysteine results in decreased abundance of Reactive Oxygen Species] inhibits the reaction [Polystyrenes promotes the reaction [Lipopolysaccharides results in increased expression of MAPK1 mRNA]] (PMID 35833596)
- [Acetylcysteine results in decreased abundance of Reactive Oxygen Species] inhibits the reaction [Polystyrenes promotes the reaction [Lipopolysaccharides results in increased phosphorylation of MAPK1 protein]] (PMID 35833596)
- Lipopolysaccharides promotes the reaction [Polystyrenes results in increased expression of MAPK1 mRNA] (PMID 35833596)
- Lipopolysaccharides promotes the reaction [Polystyrenes results in increased phosphorylation of MAPK1 protein] (PMID 35833596)
- Polystyrenes promotes the reaction [Lipopolysaccharides results in increased expression of MAPK1 mRNA] (PMID 35833596)
- Polystyrenes promotes the reaction [Lipopolysaccharides results in increased phosphorylation of MAPK1 protein] (PMID 35833596)
- [Acetylcysteine results in decreased abundance of Reactive Oxygen Species] inhibits the reaction [Lipopolysaccharides promotes the reaction [Polystyrenes results in increased expression of MAPK14 mRNA]] (PMID 35833596)
- [Acetylcysteine results in decreased abundance of Reactive Oxygen Species] inhibits the reaction [Polystyrenes promotes the reaction [Lipopolysaccharides results in increased expression of MAPK14 mRNA]] (PMID 35833596)
- Lipopolysaccharides promotes the reaction [Polystyrenes results in increased expression of MAPK14 mRNA] (PMID 35833596)
- Polystyrenes promotes the reaction [Lipopolysaccharides results in increased expression of MAPK14 mRNA] (PMID 35833596)
- [Acetylcysteine results in decreased abundance of Reactive Oxygen Species] inhibits the reaction [Lipopolysaccharides promotes the reaction [Polystyrenes results in increased phosphorylation of MAPK3 protein]] (PMID 35833596)
- [Acetylcysteine results in decreased abundance of Reactive Oxygen Species] inhibits the reaction [Polystyrenes promotes the reaction [Lipopolysaccharides results in increased phosphorylation of MAPK3 protein]] (PMID 35833596)
- Lipopolysaccharides promotes the reaction [Polystyrenes results in increased phosphorylation of MAPK3 protein] (PMID 35833596)
- Polystyrenes promotes the reaction [Lipopolysaccharides results in increased phosphorylation of MAPK3 protein] (PMID 35833596)
- [Acetylcysteine results in decreased abundance of Reactive Oxygen Species] inhibits the reaction [Lipopolysaccharides promotes the reaction [Polystyrenes results in increased phosphorylation of MAPK8 protein]] (PMID 35833596)
- [Acetylcysteine results in decreased abundance of Reactive Oxygen Species] inhibits the reaction [Polystyrenes promotes the reaction [Lipopolysaccharides results in increased phosphorylation of MAPK8 protein]] (PMID 35833596)
- Lipopolysaccharides promotes the reaction [Polystyrenes results in increased phosphorylation of MAPK8 protein] (PMID 35833596)
- Polystyrenes promotes the reaction [Lipopolysaccharides results in increased phosphorylation of MAPK8 protein] (PMID 35833596)
- [Acetylcysteine results in decreased abundance of Reactive Oxygen Species] inhibits the reaction [Lipopolysaccharides promotes the reaction [Polystyrenes results in increased expression of MAPK9 mRNA]] (PMID 35833596)
- [Acetylcysteine results in decreased abundance of Reactive Oxygen Species] inhibits the reaction [Lipopolysaccharides promotes the reaction [Polystyrenes results in increased phosphorylation of MAPK9 protein]] (PMID 35833596)
- [Acetylcysteine results in decreased abundance of Reactive Oxygen Species] inhibits the reaction [Polystyrenes promotes the reaction [Lipopolysaccharides results in increased expression of MAPK9 mRNA]] (PMID 35833596)
- [Acetylcysteine results in decreased abundance of Reactive Oxygen Species] inhibits the reaction [Polystyrenes promotes the reaction [Lipopolysaccharides results in increased phosphorylation of MAPK9 protein]] (PMID 35833596)
- Lipopolysaccharides promotes the reaction [Polystyrenes results in increased expression of MAPK9 mRNA] (PMID 35833596)
- Lipopolysaccharides promotes the reaction [Polystyrenes results in increased phosphorylation of MAPK9 protein] (PMID 35833596)
- Polystyrenes promotes the reaction [Lipopolysaccharides results in increased expression of MAPK9 mRNA] (PMID 35833596)
- Polystyrenes promotes the reaction [Lipopolysaccharides results in increased phosphorylation of MAPK9 protein] (PMID 35833596)
- MARCO protein binds to and results in increased uptake of Polystyrenes (PMID 17361018)
- Poly G inhibits the reaction [MARCO protein binds to and results in increased uptake of Polystyrenes] (PMID 17361018)
- [[Polystyrenes results in increased abundance of Microplastics] which co-treated with Diethylhexyl Phthalate] results in increased expression of MARS2 mRNA (PMID 36174316)
- [Microplastics results in increased abundance of Polystyrenes] which results in decreased expression of MCFD2 mRNA (PMID 36167205)
- [Microplastics results in increased abundance of Polystyrenes] which results in increased expression of MIEN1 mRNA (PMID 36167205)
- [Acetylcysteine results in decreased abundance of Reactive Oxygen Species] inhibits the reaction [Lipopolysaccharides promotes the reaction [Polystyrenes results in increased expression of MLKL mRNA]] (PMID 35833596)
- [Acetylcysteine results in decreased abundance of Reactive Oxygen Species] inhibits the reaction [Lipopolysaccharides promotes the reaction [Polystyrenes results in increased expression of MLKL protein]] (PMID 35833596)
- [Acetylcysteine results in decreased abundance of Reactive Oxygen Species] inhibits the reaction [Polystyrenes promotes the reaction [Lipopolysaccharides results in increased expression of MLKL mRNA]] (PMID 35833596)
- [Acetylcysteine results in decreased abundance of Reactive Oxygen Species] inhibits the reaction [Polystyrenes promotes the reaction [Lipopolysaccharides results in increased expression of MLKL protein]] (PMID 35833596)
- Lipopolysaccharides promotes the reaction [Polystyrenes results in increased expression of MLKL mRNA] (PMID 35833596)
- Lipopolysaccharides promotes the reaction [Polystyrenes results in increased expression of MLKL protein] (PMID 35833596)
- Polystyrenes promotes the reaction [Lipopolysaccharides results in increased expression of MLKL mRNA] (PMID 35833596)
- Polystyrenes promotes the reaction [Lipopolysaccharides results in increased expression of MLKL protein] (PMID 35833596)
- [Microplastics results in increased abundance of Polystyrenes] which results in increased expression of MMAB mRNA (PMID 36167205)
- [Microplastics results in increased abundance of Polystyrenes] which results in decreased expression of MME mRNA (PMID 36167205)
- [Microplastics results in increased abundance of Polystyrenes] which results in increased expression of MPEG1 mRNA (PMID 36167205)
- [Microplastics results in increased abundance of Polystyrenes] which results in increased expression of MRPS5 mRNA (PMID 36167205)
- Acetylcysteine inhibits the reaction [Polystyrenes analog results in increased phosphorylation of MTOR protein] (PMID 36709824)
- [Microplastics results in increased abundance of Polystyrenes] which results in increased expression of MUC1 protein (PMID 39967350)
- [Microplastics results in increased abundance of Polystyrenes] which results in decreased expression of MUC2 protein (PMID 39967350)
- [Microplastics results in increased abundance of Polystyrenes] which results in increased expression of MYCL mRNA (PMID 36167205)
- [Microplastics results in increased abundance of Polystyrenes] which results in increased expression of MYH9 mRNA (PMID 36167205)
- [Microplastics results in increased abundance of Polystyrenes] which results in increased expression of NCF1 mRNA (PMID 36167205)
- [Polystyrenes results in increased abundance of Microplastics] which results in increased expression of NCOA4 protein (PMID 39532264)
- [Microplastics results in increased abundance of Polystyrenes] which results in decreased expression of ND1 mRNA (PMID 36167205)
- [Microplastics results in increased abundance of Polystyrenes] which results in decreased expression of ND2 mRNA (PMID 36167205)
- [Microplastics results in increased abundance of Polystyrenes] which results in decreased expression of ND4 mRNA (PMID 36167205)
- [Microplastics results in increased abundance of Polystyrenes] which results in decreased expression of ND5 mRNA (PMID 36167205)
- [Microplastics results in increased abundance of Polystyrenes] which results in decreased expression of ND6 mRNA (PMID 36167205)
- [Microplastics results in increased abundance of Polystyrenes] which results in decreased expression of NDUFAF4 mRNA (PMID 36167205)
- [Microplastics results in increased abundance of Polystyrenes] which results in increased expression of NDUFC2 mRNA (PMID 36167205)
- [Microplastics results in increased abundance of Polystyrenes] which results in decreased expression of NEDD4L mRNA (PMID 36167205)
- [Polystyrenes results in increased abundance of Microplastics] which results in increased expression of NFE2L2 protein (PMID 39864238)
- [Microplastics results in increased abundance of Polystyrenes] which results in increased expression of NFIX mRNA (PMID 36167205)
- [Microplastics results in increased abundance of Polystyrenes] which results in increased expression of NHSL3 mRNA (PMID 36167205)
- [Microplastics results in increased abundance of Polystyrenes] which results in decreased expression of NOP16 mRNA (PMID 36167205)
- [Microplastics results in increased abundance of Polystyrenes] which results in decreased expression of NOP2 mRNA (PMID 36167205)
- [Microplastics results in increased abundance of Polystyrenes] which results in decreased expression of NOP56 mRNA (PMID 36167205)
- [Microplastics results in increased abundance of Polystyrenes] which results in decreased expression of NOP58 mRNA (PMID 36167205)
- [Polystyrenes results in increased abundance of Microplastics] which results in increased expression of NOS2 mRNA (PMID 39532264)
- [Polystyrenes results in increased abundance of Microplastics] which results in increased expression of NOX1 mRNA (PMID 39532264)
- [Microplastics results in increased abundance of Polystyrenes] which results in increased expression of NPC1 mRNA (PMID 36167205)
- [Microplastics results in increased abundance of Polystyrenes] which results in increased expression of NR1D1 mRNA (PMID 36167205)
- [Microplastics results in increased abundance of Polystyrenes] which results in increased expression of OCLN mRNA (PMID 36167205)
- [Microplastics results in increased abundance of Polystyrenes] which results in decreased expression of ODC1 mRNA (PMID 36167205)
- [Microplastics results in increased abundance of Polystyrenes] which results in decreased expression of P4HA1 mRNA (PMID 36167205)
- [Microplastics results in increased abundance of Polystyrenes] which results in increased expression of PAOX mRNA (PMID 36167205)
- [Microplastics results in increased abundance of Polystyrenes] which results in decreased expression of PAQR9 mRNA (PMID 36167205)
- [Microplastics results in increased abundance of Polystyrenes] which results in decreased expression of PDIA3 mRNA (PMID 36167205)
- [Microplastics results in increased abundance of Polystyrenes] which results in decreased expression of PDIA4 mRNA (PMID 36167205)
- [Microplastics results in increased abundance of Polystyrenes] which results in increased expression of PDZK1 mRNA (PMID 36167205)
- [Microplastics results in increased abundance of Polystyrenes] which results in increased expression of PFDN1 mRNA (PMID 36167205)
- [Microplastics results in increased abundance of Polystyrenes] which results in increased expression of PFDN2 mRNA (PMID 36167205)
- [Microplastics results in increased abundance of Polystyrenes] which results in decreased expression of PIK3R1 mRNA (PMID 36167205)
- [Microplastics results in increased abundance of Polystyrenes] which results in increased expression of PLEKHG6 mRNA (PMID 36167205)
- [Microplastics results in increased abundance of Polystyrenes] which results in decreased expression of PPAN mRNA (PMID 36167205)
- [Microplastics results in increased abundance of Polystyrenes] which results in increased expression of PPARGC1B mRNA (PMID 36167205)
- [Microplastics results in increased abundance of Polystyrenes] which results in increased expression of PPM1K mRNA (PMID 36167205)
- [Microplastics results in increased abundance of Polystyrenes] which results in decreased expression of PPP1R3B mRNA (PMID 36167205)
- [Polystyrenes results in increased abundance of Microplastics] which results in increased expression of PTGS2 mRNA (PMID 39532264)
- [Polystyrenes results in increased abundance of Microplastics] which results in increased expression of PTGS2 protein (PMID 39532264, 39864238)
- [Microplastics results in increased abundance of Polystyrenes] which results in increased expression of RASA3 mRNA (PMID 36167205)
- [Microplastics results in increased abundance of Polystyrenes] which results in decreased expression of RCAN1 mRNA (PMID 36167205)
- Polystyrenes inhibits the reaction [[Cadmium Chloride results in increased abundance of Cadmium] which results in increased phosphorylation of RELA protein] (PMID 37022104)
- [Microplastics results in increased abundance of Polystyrenes] which results in decreased expression of RETSAT mRNA (PMID 36167205)
- [Acetylcysteine results in decreased abundance of Reactive Oxygen Species] inhibits the reaction [Lipopolysaccharides promotes the reaction [Polystyrenes results in increased expression of RIPK1 mRNA]] (PMID 35833596)
- [Acetylcysteine results in decreased abundance of Reactive Oxygen Species] inhibits the reaction [Lipopolysaccharides promotes the reaction [Polystyrenes results in increased expression of RIPK1 protein]] (PMID 35833596)
- [Acetylcysteine results in decreased abundance of Reactive Oxygen Species] inhibits the reaction [Polystyrenes promotes the reaction [Lipopolysaccharides results in increased expression of RIPK1 mRNA]] (PMID 35833596)
- [Acetylcysteine results in decreased abundance of Reactive Oxygen Species] inhibits the reaction [Polystyrenes promotes the reaction [Lipopolysaccharides results in increased expression of RIPK1 protein]] (PMID 35833596)
- Lipopolysaccharides promotes the reaction [Polystyrenes results in increased expression of RIPK1 mRNA] (PMID 35833596)
- Lipopolysaccharides promotes the reaction [Polystyrenes results in increased expression of RIPK1 protein] (PMID 35833596)
- Polystyrenes promotes the reaction [Lipopolysaccharides results in increased expression of RIPK1 mRNA] (PMID 35833596)
- Polystyrenes promotes the reaction [Lipopolysaccharides results in increased expression of RIPK1 protein] (PMID 35833596)
- [Acetylcysteine results in decreased abundance of Reactive Oxygen Species] inhibits the reaction [Lipopolysaccharides promotes the reaction [Polystyrenes results in increased expression of RIPK3 mRNA]] (PMID 35833596)
- [Acetylcysteine results in decreased abundance of Reactive Oxygen Species] inhibits the reaction [Lipopolysaccharides promotes the reaction [Polystyrenes results in increased expression of RIPK3 protein]] (PMID 35833596)
- [Acetylcysteine results in decreased abundance of Reactive Oxygen Species] inhibits the reaction [Polystyrenes promotes the reaction [Lipopolysaccharides results in increased expression of RIPK3 mRNA]] (PMID 35833596)
- [Acetylcysteine results in decreased abundance of Reactive Oxygen Species] inhibits the reaction [Polystyrenes promotes the reaction [Lipopolysaccharides results in increased expression of RIPK3 protein]] (PMID 35833596)
- Lipopolysaccharides promotes the reaction [Polystyrenes results in increased expression of RIPK3 mRNA] (PMID 35833596)
- Lipopolysaccharides promotes the reaction [Polystyrenes results in increased expression of RIPK3 protein] (PMID 35833596)
- Polystyrenes promotes the reaction [Lipopolysaccharides results in increased expression of RIPK3 mRNA] (PMID 35833596)
- Polystyrenes promotes the reaction [Lipopolysaccharides results in increased expression of RIPK3 protein] (PMID 35833596)
- [Microplastics results in increased abundance of Polystyrenes] which results in increased expression of RNF125 mRNA (PMID 36167205)
- [Microplastics results in increased abundance of Polystyrenes] which results in increased expression of RNF152 mRNA (PMID 36167205)
- [Microplastics results in increased abundance of Polystyrenes] which results in decreased expression of RPL12 mRNA (PMID 36167205)
- [Microplastics results in increased abundance of Polystyrenes] which results in decreased expression of RPL26 mRNA (PMID 36167205)
- [Microplastics results in increased abundance of Polystyrenes] which results in decreased expression of RPL29 mRNA (PMID 36167205)
- [Microplastics results in increased abundance of Polystyrenes] which results in decreased expression of RPL39 mRNA (PMID 36167205)
- [Microplastics results in increased abundance of Polystyrenes] which results in decreased expression of RPS12 mRNA (PMID 36167205)
- [Microplastics results in increased abundance of Polystyrenes] which results in decreased expression of RPS12-PS3 mRNA (PMID 36167205)
- [Microplastics results in increased abundance of Polystyrenes] which results in decreased expression of RPS15A mRNA (PMID 36167205)
- [Microplastics results in increased abundance of Polystyrenes] which results in increased expression of RPS27A mRNA (PMID 36167205)
- [Microplastics results in increased abundance of Polystyrenes] which results in decreased expression of RPS27RT mRNA (PMID 36167205)
- [Microplastics results in increased abundance of Polystyrenes] which results in decreased expression of RPS7 mRNA (PMID 36167205)
- [Polystyrenes results in increased abundance of Microplastics] which results in increased expression of SCD1 mRNA (PMID 39864238)
- [Microplastics results in increased abundance of Polystyrenes] which results in increased expression of SDC3 mRNA (PMID 36167205)
- [Microplastics results in increased abundance of Polystyrenes] which results in decreased expression of SDF2L1 mRNA (PMID 36167205)
- [Microplastics results in increased abundance of Polystyrenes] which results in increased expression of SERF2 mRNA (PMID 36167205)
- [Microplastics results in increased abundance of Polystyrenes] which results in decreased expression of SERP1 mRNA (PMID 36167205)
- [Microplastics results in increased abundance of Polystyrenes] which results in increased expression of SGMS2 mRNA (PMID 36167205)
- [Microplastics results in increased abundance of Polystyrenes] which results in decreased expression of SHLD2 mRNA (PMID 36167205)
- [Microplastics results in increased abundance of Polystyrenes] which results in increased expression of SIGLEC1 mRNA (PMID 36167205)
- Polystyrenes promotes the reaction [[Cadmium Chloride results in increased abundance of Cadmium] which results in increased expression of SIRT1 protein] (PMID 37022104)
- [Microplastics results in increased abundance of Polystyrenes] which results in decreased expression of SLC10A2 mRNA (PMID 36167205)
- [Microplastics results in increased abundance of Polystyrenes] which results in increased expression of SLC15A3 mRNA (PMID 36167205)
- [Microplastics results in increased abundance of Polystyrenes] which results in decreased expression of SLC16A1 mRNA (PMID 36167205)
- [Microplastics results in increased abundance of Polystyrenes] which results in decreased expression of SLC16A5 mRNA (PMID 36167205)
- [[Polystyrenes results in increased abundance of Microplastics] which co-treated with Diethylhexyl Phthalate] results in decreased expression of SLC22A5 mRNA (PMID 36174316)
- [Microplastics results in increased abundance of Polystyrenes] which results in decreased expression of SLC35G1 mRNA (PMID 36167205)
- [Microplastics results in increased abundance of Polystyrenes] which results in increased expression of SLC38A3 mRNA (PMID 36167205)
- [Polystyrenes results in increased abundance of Microplastics] which results in decreased expression of SLC7A11 mRNA (PMID 39532264)
- [Polystyrenes results in increased abundance of Microplastics] which results in decreased expression of SLC7A11 protein (PMID 39532264)
- [Microplastics results in increased abundance of Polystyrenes] which results in increased expression of SLC7A2 mRNA (PMID 36167205)
- [Microplastics results in increased abundance of Polystyrenes] which results in increased expression of SLC8B1 mRNA (PMID 36167205)
- [Microplastics results in increased abundance of Polystyrenes] which results in increased expression of SORBS1 mRNA (PMID 36167205)
- [Microplastics results in increased abundance of Polystyrenes] which results in increased expression of SORBS3 mRNA (PMID 36167205)
- [Microplastics results in increased abundance of Polystyrenes] which results in increased expression of SPATA2L mRNA (PMID 36167205)
- [Microplastics results in increased abundance of Polystyrenes] which results in increased expression of SPNS2 mRNA (PMID 36167205)
- [Polystyrenes results in increased abundance of Microplastics] which results in decreased expression of SQSTM1 protein (PMID 39532264)
- [Microplastics results in increased abundance of Polystyrenes] which results in increased expression of SRSF5 mRNA (PMID 36167205)
- 2-amino-3-(4'-N,N-bis(2-chloroethyl)amino)phenylpropionic acid N-oxide inhibits the reaction [Polystyrenes analog results in decreased expression of STAR mRNA] (PMID 36709824)
- 2-amino-3-(4'-N,N-bis(2-chloroethyl)amino)phenylpropionic acid N-oxide inhibits the reaction [Polystyrenes analog results in decreased expression of STAR protein] (PMID 36709824)
- Acetylcysteine inhibits the reaction [Polystyrenes analog results in decreased expression of STAR mRNA] (PMID 36709824)
- Acetylcysteine inhibits the reaction [Polystyrenes analog results in decreased expression of STAR protein] (PMID 36709824)
- Sirolimus inhibits the reaction [Polystyrenes analog results in decreased expression of STAR protein] (PMID 36709824)
- [Microplastics results in increased abundance of Polystyrenes] which results in increased expression of SVIL mRNA (PMID 36167205)
- [Microplastics results in increased abundance of Polystyrenes] which results in increased expression of TAF15 mRNA (PMID 36167205)
- [Microplastics results in increased abundance of Polystyrenes analog] which results in increased expression of TGFB1 protein (PMID 39053876)
- [Microplastics results in increased abundance of Polystyrenes] which results in increased expression of TGFB1 protein (PMID 39053876)
- [Microplastics results in increased abundance of Polystyrenes] which results in increased expression of THEMIS2 mRNA (PMID 36167205)
- [[Polystyrenes results in increased abundance of Microplastics] which co-treated with Diethylhexyl Phthalate] results in decreased expression of TJP1 protein (PMID 36174316)
- [Microplastics results in increased abundance of Polystyrenes] which results in decreased expression of TMC7 mRNA (PMID 36167205)
- [Microplastics results in increased abundance of Polystyrenes] which results in decreased expression of TMEM254 mRNA (PMID 36167205)
- [Microplastics results in increased abundance of Polystyrenes] which results in decreased expression of TMEM37 mRNA (PMID 36167205)
- [Acetylcysteine results in decreased abundance of Reactive Oxygen Species] inhibits the reaction [Lipopolysaccharides promotes the reaction [Polystyrenes results in increased expression of TNF mRNA]] (PMID 35833596)
- [Acetylcysteine results in decreased abundance of Reactive Oxygen Species] inhibits the reaction [Lipopolysaccharides promotes the reaction [Polystyrenes results in increased expression of TNF protein]] (PMID 35833596)
- [Acetylcysteine results in decreased abundance of Reactive Oxygen Species] inhibits the reaction [Polystyrenes promotes the reaction [Lipopolysaccharides results in increased expression of TNF mRNA]] (PMID 35833596)
- [Acetylcysteine results in decreased abundance of Reactive Oxygen Species] inhibits the reaction [Polystyrenes promotes the reaction [Lipopolysaccharides results in increased expression of TNF protein]] (PMID 35833596)
- Lipopolysaccharides promotes the reaction [Polystyrenes results in increased expression of TNF mRNA] (PMID 35833596)
- Lipopolysaccharides promotes the reaction [Polystyrenes results in increased expression of TNF protein] (PMID 35833596)
- [Microplastics results in increased abundance of Polystyrenes analog] which results in increased expression of TNF protein (PMID 39053876)
- [Microplastics results in increased abundance of Polystyrenes] which results in increased expression of TNF protein (PMID 39053876)
- Polystyrenes promotes the reaction [Lipopolysaccharides results in increased expression of TNF mRNA] (PMID 35833596)
- Polystyrenes promotes the reaction [Lipopolysaccharides results in increased expression of TNF protein] (PMID 35833596)
- [Polystyrenes results in increased abundance of Microplastics] which results in increased expression of TNF mRNA (PMID 39864238)
- [Polystyrenes results in increased abundance of Microplastics] which results in increased expression of TNF protein (PMID 39532264)
